H1-0 (H1 histone family, member 0)
Signalling relations curated in SPIKE. Organism: Homo sapiens.

Upstream: ATM regulates (effect not stated) H1-0 by phosphorylation [Matsuoka 2007, PMID 17525332]
Interacts with: KPNA2 (IP) [PMID 16189514]; RAD51B (IP) [PMID 14595808, 16189514]; GRB2 (Y2H) [PMID 18624398]; NOA1 (Y2H) [PMID 16169070, 17145710]; ENOPH1 [PMID 9499053]